Pathway: CTP biosynthesis via de novo pathway
Organism: Deinococcus deserti (strain DSM 17065 / CIP 109153 / LMG 22923 / VCD115)

Class: Pyrimidine metabolism

Sub-pathway: CTP from UDP
Step 2 of 2: CTP synthase, gene pyrG (Deide_16230), UniProt C1CWM4, EC 6.3.4.2
  UTP + L-glutamine + ATP + H2O = CTP + L-glutamate + ADP + phosphate + 2 H(+) [RHEA:26426]
  L-glutamine + H2O = L-glutamate + NH4(+) [RHEA:15889]
  UTP + NH4(+) + ATP = CTP + ADP + phosphate + 2 H(+) [RHEA:16597]
  Regulation: Allosterically activated by GTP, when glutamine is the substrate; GTP has no effect on the reaction when ammonia is the substrate. The allosteric effector GTP functions by stabilizing the protein conformation that binds the tetrahedral intermediate(s) formed during glutamine hydrolysis. Inhibited by the product CTP, via allosteric rather than competitive inhibition.
  Function: Catalyzes the ATP-dependent amination of UTP to CTP with either L-glutamine or ammonia as the source of nitrogen. Regulates intracellular CTP levels through interactions with the four ribonucleotide triphosphates.
  Evidence for the pathway: by sequence model
